Acidic phospholipase A2 CTs-A2 (UniProt P0DJP9, HMDBP14590); also called svPLA2, Phosphatidylcholine 2-acylhydrolase

Organism: Trimeresurus stejnegeri
EC: 3.1.1.4
Specific function: Snake venom phospholipase A2 (PLA2) that shows a moderate inhibition of ADP-induced human platelet aggregation when tested on platelet rich plasma. Exhibits moderate hydrolytic activities and prefers the anionic micelles (dPPC with deoxycholate) to the zwitterionic micelles (dPPC with Triton X-100). PLA2 catalyzes the calcium-dependent hydrolysis of the 2-acyl groups in 3-sn-phosphoglycerides.

Associated metabolites:
Triton X-100

Gene Ontology:
Biological process: lipid catabolic process
Cellular component: extracellular region
Molecular function: metal ion binding; phospholipase A2 activity consuming 1,2-dioleoylphosphatidylethanolamine); phospholipase A2 activity (consuming 1,2-dipalmitoylphosphatidylcholine); toxin activity; phospholipase A2 activity

References:
PMID 12959640